arsenate reductase (glutaredoxin)
KEGG ortholog K00537
Symbol: arsC
EC: 1.20.4.1

Functional classification:
* KEGG Orthology (KO) > Not Included in Pathway or Brite > Unclassified: metabolism > Enzymes with EC numbers
* Enzymes > 1. Oxidoreductases > 1.20  Acting on phosphorus or arsenic in donors > 1.20.4  With disulfide as acceptor > 1.20.4.1  arsenate reductase (glutathione/glutaredoxin)

Genes in model organisms:
* Escherichia coli K-12 MG1655: yfgD, yfjU, arsC
* Pseudomonas aeruginosa PAO1: PA0950, PA3664
* Synechocystis sp. PCC 6803: sll5104, slr6037

Cross-references:
* COG: COG1393
* GO: 0008794

References:
* Diorio C et al. An Escherichia coli chromosomal ars operon homolog is functional in arsenic detoxification and is conserved in gram-negative bacteria. J Bacteriol 177:2050-6 (1995) PMID:7721697
